Receptor-interacting serine/threonine-protein kinase 1 (RIPK1, UniProt Q13546)

Organism: Homo sapiens
EC: 2.7.11.1

Regulation
Tumor necrosis factor activates (+) [Tumor necrosis factor receptor superfamily, member 1A:Tumor necrosis factor receptor superfamily member 1B:FAS-associated death domain protein:Tumor necrosis factor receptor type 1-associated DEATH domain protein:Receptor-interacting serine/threonine-protein kinase 1:TNF receptor-associated factor 6]

Function
Essential adapter molecule for the activation of NF- kappa-B. Following different upstream signals (binding of inflammatory cytokines, stimulation of pathogen recognition receptors, or DNA damage), particular RIPK1-containing complexes are formed, initiating a limited number of cellular responses. Upon TNFA stimulation RIPK1 is recruited to a TRADD-TRAF complex initiated by TNFR1 trimerization. There, it is ubiquitinated via 'Lys-63'-link chains, inducing its association with the IKK complex, and its activation through NEMO binding of polyubiquitin chains